Pathway figure: Proteomics Perspective on Viral DNA Sensors in Host Defense and Viral Immune Evasion Mechanisms
Paper: A Proteomics Perspective on Viral DNA Sensors in Host Defense and Viral Immune Evasion Mechanisms. Marni S. Crow, et al. J Mol Biol. ;427(11):1995-2012. PMC4669196, Figure 3
Text mining of the figure suggests these Homo sapiens genes: DDX60, DDX41, CGAS, IFI16, IRF3, MAVS, IL1B, TLR9, DHX36, DHX9, AIM2, MYD88

Caption: The main signaling pathways of viral DNA sensors are depicted. The nuclear DNA sensor IFI16 and the cytoplasmic DNA sensors cGAS, DDX41, IFI16 and DNA-PK signal through STING. aDAI was also shown to activate TBK1 and IRF3 prior to the discovery of STING. bIFIX was shown to induce IFN following VACV, but the downstream signaling pathway has not been yet investigated. IFIX was also reported to bind HSV-1 DNA, a nuclear replicating virus. RNA Pol III and DDX60 signal through RIG-I, which further signals through MAVS. DHX9 and DHX36 signal through MyD88. AIM2 and IFI16 interact with ASC and Caspase 1 to form inflammasomes, which lead to the proteolytic cleavage of proinflammatory cytokines Il-1β and IL-18. Continuous arrows represent signaling; dashed arrows represent movement.
